Acetyl-CoA biosynthesis in Streptococcus pneumoniae (strain 70585)

Class: Metabolic intermediate biosynthesis

Sub-pathway: acetyl-CoA from acetate
Step 1 of 2: Acetate kinase, gene ackA (SP70585_2130), UniProt C1CA89, EC 2.7.2.1
  acetate + ATP = acetyl phosphate + ADP [RHEA:11352]
  Cofactors: Mg(2+), Mn(2+)
  Location: Cytoplasm
  Function: Catalyzes the formation of acetyl phosphate from acetate and ATP. Can also catalyze the reverse reaction.
  Evidence for the pathway: by sequence model
